Organism: Bos taurus
Type: enzyme
EC: 3.1.11.-, 2.7.11.1
General function: Nucleotide transport and metabolism
Specific function: Major role in the synthesis of nucleoside triphosphates other than ATP. The ATP gamma phosphate is transferred to the NDP beta phosphate via a ping-pong mechanism, using a phosphorylated active-site intermediate (By similarity).

Reactions
Adenosine triphosphate + Guanosine diphosphate <=> ADP + Guanosine triphosphate
Adenosine triphosphate + dGDP => ADP + dGTP
Adenosine triphosphate + IDP <=> ADP + Inosine triphosphate
Uridine triphosphate + ADP <=> Uridine 5'-diphosphate + Adenosine triphosphate
Cytidine triphosphate + ADP <=> CDP + Adenosine triphosphate
dCDP + Adenosine triphosphate => dCTP + ADP
dTDP + Adenosine triphosphate <=> Thymidine 5'-triphosphate + ADP
Deoxyuridine triphosphate + ADP => dUDP + Adenosine triphosphate

Associated metabolites
Pyrophosphate; Magnesium; ADP

Pathways
Purine Metabolism (SMP0087239); Pyrimidine Metabolism (SMP0087247)

Protein: Nucleoside diphosphate kinase 7 (gene NME7, UniProt Q5E9Y9, BMDBP00486)